Serotonin
Oryctolagus cuniculus, Comparative Toxicogenomics Database, MeSH D012701

Serotonin results in increased activity of protein:
- MAOA (PMID 17561096)

Interactions in context:
- ST1A8 protein results in increased sulfation of Serotonin (PMID 11181495)

Effects on cell and tissue processes:
- sarpogrelate inhibits the reaction [Serotonin results in increased positive regulation of vasoconstriction], in Cerebral Arteries, Cells, Cultured (PMID 23708219)
- Serotonin results in increased positive regulation of vasoconstriction, in Cerebral Arteries, Cells, Cultured (PMID 23708219)
- Serotonin results in increased vasodilation, in Femoral Artery (PMID 1953605)
